# pyridoxine 5'-phosphate synthase
EC 2.6.99.2
Class: Transferases > Transferring nitrogenous groups > Transferring other nitrogenous groups
Systematic name: 1-deoxy-D-xylulose-5-phosphate:3-amino-2-oxopropyl phosphate 3-amino-2-oxopropyltransferase (phosphate-hydrolysing; cyclizing)
Also called: pyridoxine 5-phosphate phospho lyase; PNP synthase; PdxJ

Reaction
* 1-deoxy-D-xylulose 5-phosphate + 3-amino-2-oxopropyl phosphate = pyridoxine 5'-phosphate + phosphate + 2 H2O

Reactions in KEGG
* 3-Amino-2-oxopropyl phosphate + 1-Deoxy-D-xylulose 5-phosphate <=> Pyridoxine phosphate + Orthophosphate + 2 H2O (R05838)

Substrates
* 1-deoxy-D-xylulose 5-phosphate; 3-amino-2-oxopropyl phosphate

Products
* pyridoxine 5'-phosphate; phosphate; H2O

Pathways
* Vitamin B6 metabolism (map00750)
* Metabolic pathways (map01100)

Comment
* In Escherichia coli, the cofactor pyridoxal 5'-phosphate is synthesized de novo by a pathway that involves EC 1.2.1.72 (erythrose-4-phosphate dehydrogenase), EC 1.1.1.290 (4-phosphoerythronate dehydrogenase), EC 2.6.1.52 (phosphoserine transaminase), EC 1.1.1.262 (4-hydroxythreonine-4-phosphate dehydrogenase), EC 2.6.99.2 (pyridoxine 5'-phosphate synthase) and EC 1.4.3.5 (with pyridoxine 5'-phosphate as substrate). 1-Deoxy-D-xylulose cannot replace 1-deoxy-D-xylulose 5-phosphate as a substrate [3].

Orthologs
* pyridoxine 5-phosphate synthase (pdxJ, K03474): E. coli pdxJ

History
* EC 2.6.99.2 created 2006

References
* Garrido-Franco M. Pyridoxine 5'-phosphate synthase: de novo synthesis of vitamin B6 and beyond. Biochim Biophys Acta 1647:92-7 (2003) PMID:12686115
* Garrido-Franco M et al. Enzyme-ligand complexes of pyridoxine 5'-phosphate synthase: implications for substrate binding and catalysis. J Mol Biol 321:601-12 (2002) PMID:12206776
* Laber B et al. Vitamin B6 biosynthesis: formation of pyridoxine 5'-phosphate from 4-(phosphohydroxy)-L-threonine and 1-deoxy-D-xylulose-5-phosphate by PdxA and PdxJ protein. FEBS Lett 449:45-8 (1999) PMID:10225425
* Franco MG et al. Structural basis for the function of pyridoxine 5'-phosphate synthase. Structure 9:245-53 (2001) PMID:11286891
